Relations of Homo sapiens NPM1P42 in Comparative Toxicogenomics Database, through Pathway Commons

NPM1P42 is affected by propanal [PMID 26079696].